# ADB-FUBINACA
KEGG compound C22699
Also called: N-(1-Amino-3,3-dimethyl-1-oxobutan-2-yl)-1-(4-fluorobenzyl)-1H-indazole-3-carboxamide

## Properties
* Formula: C21H23FN4O2
* Exact mass: 382.1805
* Mol weight: 382.43

## Classification
* Narcotics and psychotropics in Japan [br08308.html] > Narcotics by Cabinet Order Article 1 (163 substances)

## Cross-references
* CAS: 1445583-51-6
* PubChem: 497620054
